MNXR205162: reaction in the MetaNetX namespace

Reaction: Fatty-Acid-Ld-Pe-Pool (MNXM1563676) + glycerol (MNXM89612) = 1-Acylglycerol-Ld-Pe-Pool (MNXM1563682) + H2O (WATER)
Not balanced or not checked.

The same reaction in each source database:
- VMH HMR_0681: Water + 1-Acylglycerol-Ld-Pe-Pool => Glycerol + Fatty-Acid-Ld-Pe-Pool
